Kinetic measurements of one enzymatic reaction
Homo sapiens: arachidonate 12-lipoxygenase (EC 1.13.11.31), ALOX12 (P18054). Source: Catalytic properties of human platelet 12-lipoxygenase as compared with the enzymes of other origins (PMID 1851637).
  - forward direction; tissue platelet; pH 7, 37 °C; Km(Eicosapentaenoic acid) 3e-06 M

Reaction: O2 + Eicosapentaenoic acid <-> (5Z,8Z,10E,14Z,17Z)-(12S)-12-Hydroperoxyeicosapentaenoic acid (SABIO-RK)